brucine
Oryctolagus cuniculus, Comparative Toxicogenomics Database, MeSH C083806

Interactions in context:
- brucine promotes the reaction [(4-(m-Chlorophenylcarbamoyloxy)-2-butynyl)trimethylammonium Chloride results in increased activity of CHRM1 protein] (PMID 11024498)
